A pathway in Gadus morhua.

How the pathway is wired (the order is not curated; it follows the arrows of the diagram):
1. (saturated fatty acids, unsaturated fatty acids, Clofibrate, eicosanoid, NSAIDs) leads to PPARA (pparab) [nucleus]
2. PPARA (pparab) -> (pltp, apoa1a) (transcription/translation)
3. PPARA (pparab) -> scd [nucleus] (transcription/translation)
4. PPARA (pparab) -> (ENSGMOG00000015644 (cyp7a1), ENSGMOG00000019770 (LOC115549671), nr1h3, cyp27a1.1, si:dkey-91i10.3 (cyp27a3)) (transcription/translation)
5. PPARA (pparab) -> (DBI, FABP3, ENSGMOG00000009439 (slc27a1a), ENSGMOG00000011706 (cd36), lpl (lpla), ACSBG2, ACSL4 (acsl4a), ACSL1 (LOC115552720), acsl5, ENSGMOG00000009456 (LOC115541075), acsl3b, acs13a (acsl3a), slc27a4, ENSGMOG00000010563 (LOC115539904)) (transcription/translation)
6. PPARA (pparab) -> (ACOX3, ENSGMOG00000012568 (LOC115542990), ehhadh, cpt1ab, cpt2, ACAA1, ACOX1, ACADM) (transcription/translation)
7. PPARA (pparab) -> (angptl4, plin2 (LOC115529080), ENSGMOG00000027100) (transcription/translation)
8. (pltp, apoa1a) leads to Lipid metabolism
9. (ENSGMOG00000015644 (cyp7a1), ENSGMOG00000019770 (LOC115549671), nr1h3, cyp27a1.1, si:dkey-91i10.3 (cyp27a3)) leads to Lipid metabolism
10. (DBI, FABP3, ENSGMOG00000009439 (slc27a1a), ENSGMOG00000011706 (cd36), lpl (lpla), ACSBG2, ACSL4 (acsl4a), ACSL1 (LOC115552720), acsl5, ENSGMOG00000009456 (LOC115541075), acsl3b, acs13a (acsl3a), slc27a4, ENSGMOG00000010563 (LOC115539904)) leads to Lipid metabolism
11. (ACOX3, ENSGMOG00000012568 (LOC115542990), ehhadh, cpt1ab, cpt2, ACAA1, ACOX1, ACADM) leads to Lipid metabolism
12. (angptl4, plin2 (LOC115529080), ENSGMOG00000027100) leads to Adipocyte differentiation
13. VLDL Chylomicron leads to VLDL Chylomicron (catalysed by (ENSGMOG00000009439 (slc27a1a), slc27a4, SLC27A6, ENSGMOG00000010563 (LOC115539904)); dashed line)
14. VLDL Chylomicron leads to VLDL Chylomicron (catalysed by ENSGMOG00000011706 (cd36); dashed line)
15. VLDL Chylomicron binds (FABP3, FABP2, FABP7 (LOC115534538), ENSGMOG00000004691, fabp7a)
16. (FABP3, FABP2, FABP7 (LOC115534538), ENSGMOG00000004691, fabp7a) leads to (saturated fatty acids, unsaturated fatty acids, Clofibrate, eicosanoid, NSAIDs) (dashed line)
17. (FABP3, FABP2, FABP7 (LOC115534538), ENSGMOG00000004691, fabp7a) leads to unsaturated fatty acids (dashed line)
18. unsaturated fatty acids leads to PPARA (pparab) [nucleus]
19. 9-cis-Retinoic acid leads to PPARA (pparab) [nucleus]
20. 9-cis-Retinoic acid leads to PPARA (pparab)
21. PPARA (pparab) -> (ENSGMOG00000007193 (LOC115528978), pdpk1b) (transcription/translation)
22. PPARA (pparab) -> si:ch211-202a12.4 [nucleus] (transcription/translation)
23. (ENSGMOG00000007193 (LOC115528978), pdpk1b) leads to Cell survival
24. (thiazolidinediones, unsaturated fatty acids, NSAIDs, eicosanoid) leads to PPARA (pparab) [nucleus]
25. ubb leads to Ubiquitination
26. PPARA (pparab) -> (fads2, scdb) (transcription/translation)
27. PPARA (pparab) -> (pck1, pck2, aqp7, gk (LOC115546845)) (transcription/translation)
28. (fads2, scdb) leads to Lipid metabolism
29. (pck1, pck2, aqp7, gk (LOC115546845)) leads to [Gluconeogenesis]

Members (47): pparab, cd36, pltp, slc27a1a, slc27a4, apoa1a, acox3, slc27a6, fabp3, LOC115542990, LOC115539904, angptl4, fabp2, LOC115534538, ENSGMOG00000004691, fabp7a, fads2, cyp7a1, LOC115549671, nr1h3, cyp27a1.1, dbi, lpla, acsbg2, acsl4a, LOC115552720, acsl5, LOC115541075, acsl3b, acsl3a, cyp27a3, scdb, ehhadh, cpt1ab, cpt2, acaa1, acox1, acadm, LOC115529080, ENSGMOG00000027100, LOC115528978, pdpk1b, ubb, pck1, pck2, aqp7, LOC115546845

Compounds: saturated fatty acids (CHEBI:26607), unsaturated fatty acids (CHEBI:27208), Clofibrate (HMDB0014774), 9-cis-Retinoic acid (HMDB0002369), eicosanoid (CHEBI:23899), thiazolidinediones (CHEBI:50864), VLDL Chylomicron (CHEBI:6495), NSAIDs (CHEBI:35475)

This is the pathway: PPAR signaling pathway
Organism: Gadus morhua. WikiPathways WP5642.
This pathway was inferred from Danio rerio pathway Dr_PPAR_signaling_pathway_WP4020_20210515.gpml.gpml (WP4020_r123454) with a 77.0% conversion rate.
Classified as: peroxisome proliferator-activated receptor signaling pathway

PPAR signaling pathway in Gadus morhua. This pathway was inferred from Danio rario pathway WP4020. Proteins on this pathway were identified in Gadus morhua using data from FairdomHub repository: 10.15490/fairdomhub.1.study.753.2. Peroxisome proliferator-activated receptors (PPARs) are nuclear hormone receptors that are activated by fatty acids and their derivatives. PPAR has three subtypes (PPARalpha, beta/delta, and gamma) showing different expression patterns in vertebrates. Each of them is encoded in a separate gene and binds fatty acids and eicosanoids. PPARalpha plays a role in the clearance of circulating or cellular lipids via the regulation of gene expression involved in lipid metabolism in liver and skeletal muscle. PPARbeta/delta is involved in lipid oxidation and cell proliferation. PPARgamma promotes adipocyte differentiation to enhance blood glucose uptake. Source KEGG.

Linked pathways: Gluconeogenesis
Diagram labels: Nucleus; Liver / Skeletal muscle; Lipid transport; Adipocyokine signaling pathway; Lipogenesis; Cholesterol metabolism; rxrga; zgc:101540; fabp1a; Fatty acid transport; acs14b; acsbg1; Skeletal muscle / Adipocyte; acs16; Fatty acid oxidation; cpt1aa; scp2a; adipoqa; adipoqb; Adipocyte; ubc; Ligand; Target gene; Transciption factor
Notes on components:
- thiazolidinediones: Should be thiazolidine derivative
Literature for components:
- pltp: PMID 37035678
- ENSGMOG00000012568 (LOC115542990): PMID 32891021
- fabp7a: PMID 37035678
- ENSGMOG00000019770 (LOC115549671): PMID 37035678
- DBI: PMID 32891021
- ENSGMOG00000009439 (slc27a1a): PMID 32891021
- acsl3b: PMID 32891021
- si:dkey-91i10.3 (cyp27a3): PMID 32891021
- ehhadh: PMID 32891021
- cpt1ab: PMID 32891021
- cpt2: PMID 32891021
- ACAA1: PMID 32891021
- ACOX1: PMID 32891021
- ACADM: PMID 32891021
- plin2 (LOC115529080): PMID 32891021
- ENSGMOG00000007193 (LOC115528978): PMID 32891021
- pdpk1b: PMID 32891021
- pck2: PMID 32891021
References:
- Inoue H (2005) [Endogenous ligands for PPARs]. Nihon Rinsho. PMID 15828223
- Savage DB (2005) PPAR gamma as a metabolic regulator: insights from genomics and pharmacology. Expert Rev Mol Med. PMID 15673477
- Mandard S et al. (2004) Peroxisome proliferator-activated receptor alpha target genes. Cell Mol Life Sci. PMID 14999402
- Semple RK et al. (2006) PPAR gamma and human metabolic disease. J Clin Invest. PMID 16511590
- Takada I et al. (2005) [PPARs target genes]. Nihon Rinsho. PMID 15828222
- . PMID 32891021
- Hauner H (2002) The mode of action of thiazolidinediones. Diabetes Metab Res Rev. PMID 11921433
- Takahashi N et al. (2005) [The structures and functions of peroxisome proliferator-activated receptors (PPARs)]. Nihon Rinsho. PMID 15828220
- Feige JN et al. (2006) From molecular action to physiological outputs: peroxisome proliferator-activated receptors are nuclear receptors at the crossroads of key cellular functions. Prog Lipid Res. PMID 16476485
- Desvergne B et al. (2006) Transcriptional regulation of metabolism. Physiol Rev. PMID 16601267
- Lehrke M et al. (2005) The many faces of PPARgamma. Cell. PMID 16360030
- Desvergne B et al. (1999) Peroxisome proliferator-activated receptors: nuclear control of metabolism. Endocr Rev. PMID 10529898
- Dale K et al. (2020) Proteomics and lipidomics analyses reveal modulation of lipid metabolism by perfluoroalkyl substances in liver of Atlantic cod (Gadus morhua). Aquat Toxicol. PMID 32891021
- Fujii H (2005) [PPARs-mediated intracellular signal transduction]. Nihon Rinsho. PMID 15828221
- Eide M et al. (2023) Integrative omics-analysis of lipid metabolism regulation by peroxisome proliferator-activated receptor a and b agonists in male Atlantic cod. Front Physiol. PMID 37035678